EC 5.4.99.5: chorismate mutase (BRENDA) (part 5 of 6)
Reaction: chorismate = prephenate

Protein in Sorghum bicolor: 2 enzyme forms: CM1 and CM2 [Singh 1985]; 2 enzyme forms: CM1 and CM2; the enzyme form CM1 and CM2 show no immunological similarity [Singh 1986]; studied in [Gilchrist 1987]
Substrates and products in Sorghum bicolor: Chorismate -> Prephenate [Singh 1985, Singh 1986, Gilchrist 1987]
Activators (+) in Sorghum bicolor: L-Trp (activates) [Singh 1985]; L-Trp (enzyme form CM2 is unaffected) [Singh 1985]
Inhibitors (-) in Sorghum bicolor: L-Phe (enzyme form CM1 is inhibited; enzyme form CM2 is not inhibited) [Singh 1985]; L-Tyr (enzyme form CM2 is not inhibited) [Singh 1985]; L-Phe [Gilchrist 1987]; L-Tyr [Gilchrist 1987]
Source tissue in Sorghum bicolor: culm [Singh 1985]; kernel [Singh 1985]; leaf [Singh 1985]; seedling (green or etiolated) [Singh 1985]; seedling [Gilchrist 1987]
Molecular weight in Sorghum bicolor: 48000 Da (enzyme form CM2, gel filtration) [Singh 1985]; 56000 Da (enzyme form CM1, gel filtration) [Singh 1985]
pH optimum in Sorghum bicolor: 6-10 (enzyme form CM1) [Singh 1985]; 7.5-9.5 (enzyme form CM2) [Singh 1985]
Thermal stability in Sorghum bicolor: 55 °C (pH 9.0, 5 min, enzyme form CM2, 15% loss of activity) [Singh 1985]; 60 °C (pH 9.0, 5 min, stable up to) [Singh 1985]
Storage in Sorghum bicolor: 0°C or -20°C, enzyme forms CM1 and CM2, stable for at least 6 weeks [Singh 1985]
Purification in Sorghum bicolor: enzyme form CM1 and CM2 [Singh 1985]

Protein in Selaginella moellendorffii: SELMODRAFT_83369 (D8R1Y1) [Kroll 2017]
Natural substrates and products in Selaginella moellendorffii: Chorismate -> Prephenate [Kroll 2017]
Substrates and products in Selaginella moellendorffii: Chorismate -> Prephenate (interactions with charged residues in the active site distort chorismate into a reactive transition state that leads to prephenate) [Kroll 2017]
Activators (+) in Selaginella moellendorffii: neither tyrosine nor phenylalanine alters the activity of enzyme SmCM [Kroll 2017]; tryptophan (is a positive effector for the enzyme) [Kroll 2017]
Inhibitors (-) in Selaginella moellendorffii: neither tyrosine nor phenylalanine alters the activity of enzyme SmCM [Kroll 2017]
KM in Selaginella moellendorffii: Michaelis-Menten steady-state kinetics [Kroll 2017]; 5.19 mM for chorismate (pH 8.0, temperature not specified in the publication, recombinant enzyme) [Kroll 2017]
kcat in Selaginella moellendorffii: 18.8 s-1 for chorismate (pH 8.0, temperature not specified in the publication, recombinant enzyme) [Kroll 2017]
kcat/KM in Selaginella moellendorffii: 3.62 mM-1 s-1 for chorismate (pH 8.0, temperature not specified in the publication, recombinant enzyme) [Kroll 2017]
Specific activity in Selaginella moellendorffii: enzyme activity in presence of amino acid effectors, overview [Kroll 2017]
Function in Selaginella moellendorffii: evolution (evolution of allosteric regulation in plant chorismate mutases, overview) [Kroll 2017]; metabolism (anthranilate synthase competes with chorismate mutase for chorismate for the tryptophan biosynthetic pathway. The two enzymes of this branch point are reciprocally regulated by feedback activation and/or inhibition in higher plants. For example, tryptophan inhibits anthranilate synthase and activates chorismate mutase to avoid build up of the amino acid) [Kroll 2017]; structure comparisons and targeted sequence alignment of allosteric effector site residues of the chorismate mutases, overview [Kroll 2017]; physiological function (chorismate lies at the metabolic branch point of aromatic amino acid biosynthesis, where chorismate mutase catalyzes the pericyclic Claisen rearrangement of chorismate into prephenate in the first committed step of phenylalanine and tyrosine biosynthesis. Allosteric regulation of plant enzymes, overview) [Kroll 2017]
Localisation in Selaginella moellendorffii: enzyme SmCM is not predicted to have a chloroplast signal peptide [Kroll 2017]
Subunits in Selaginella moellendorffii: homodimer (2 * 28000-30000, recombinant detagged enzyme, SDS-PAGE) [Kroll 2017]
Molecular weight in Selaginella moellendorffii: 60000 Da (about, recombinant detagged enzyme, gel filtration) [Kroll 2017]
pH optimum in Selaginella moellendorffii: 8 (assay at) [Kroll 2017]
Cloning in Selaginella moellendorffii: sequence comparisons, recombinant expression of codon-optimized N-terminally His6-tagged enzyme in Escherichia coli strain Rosetta II (DE3) [Kroll 2017]
Purification in Selaginella moellendorffii: recombinant His6-tagged enzyme from Escherichia coli strain Rosetta II (DE3) by nickel affinity chromatography, tag cleavage with thrombin, dialysis, another step of nickel affinity chromatography, dialysis, and gel filtration [Kroll 2017]
Names used in Selaginella moellendorffii: SmCM [Kroll 2017]

Protein in Nicotiana sylvestris: 2 enzyme forms: CM1 and CM2 [d'Amato 1984, Goers 1984]
Substrates and products in Nicotiana sylvestris: Chorismate -> Prephenate [d'Amato 1984, Goers 1984]
KM in Nicotiana sylvestris: 0.24 mM for chorismate (enzyme form CM2) [Goers 1984]; 1.7 mM for chorismate (enzyme form CM1, weak positive cooperativity) [Goers 1984]
Localisation in Nicotiana sylvestris: cytosol (enzyme form CM2) [d'Amato 1984, Goers 1984]; plastid (enzyme form CM1) [d'Amato 1984]; protoplast (from mesophyll) [d'Amato 1984]; plastid (chloroplasts or proplastids, enzyme form CM1) [Goers 1984]
Source tissue in Nicotiana sylvestris: cell suspension culture [d'Amato 1984]; cell suspension culture (the major fraction is formed by enzyme form CM2) [Goers 1984]; leaf (major fraction is formed by enzyme form CM1) [Goers 1984]
Molecular weight in Nicotiana sylvestris: 52000 Da (enzyme form CM1, gel filtration) [Goers 1984]; 65000 Da (enzyme form CM2, gel filtration) [Goers 1984]
pH optimum in Nicotiana sylvestris: 6-8 (enzyme form CM1 and CM2) [Goers 1984]
Thermal stability in Nicotiana sylvestris: 45 °C (20 min, no denaturation, enzyme form CM1 and CM2) [Goers 1984]; 52 °C (20 min, 50% loss of activity, enzyme form CM1) [Goers 1984]; 52 °C (5 min, more than 50% loss of activity, enzyme form CM2) [Goers 1984]
Storage in Nicotiana sylvestris: 0°C or -20°C, enzyme form CM1, stable for at least 1 month [Goers 1984]; 0°C or -20°C, enzyme form CM2, stable for at least 2 weeks [Goers 1984]
Purification in Nicotiana sylvestris: partial [Goers 1984]

Protein in Corynebacterium glutamicum: studied in [Bertaux 1991]; strain ATCC 13032 [Li 2009]
Substrates and products in Corynebacterium glutamicum: Chorismate -> Prephenate [Li 2009]
Metals and ions in Corynebacterium glutamicum: Mg2+ at concentrations of 0.1-2 mM does not affect CM0819 activity [Li 2009]
Activators (+) in Corynebacterium glutamicum: the CM0819 activity is not affected by L-Phe, L-Tyr or L-Trp (0.01-10 mM), EDTA at concentrations of 0.1-2 mM does not affect CM0819 activity [Li 2009]
Inhibitors (-) in Corynebacterium glutamicum: Co2+ (2 mM Co2+ decreases CM0819 activity by 52.4%) [Li 2009]; Mn2+ (2 mM Mn2+ decreases CM0819 activity by 38.9%) [Li 2009]; Ni2+ (2 mM Ni2+ decreases CM0819 activity by 41.8%) [Li 2009]
KM in Corynebacterium glutamicum: 2.83 mM for chorismate (at 37°C) [Li 2009]
kcat in Corynebacterium glutamicum: 1.05 s-1 for chorismate (at 37°C) [Li 2009]
Function in Corynebacterium glutamicum: metabolism (chorismate mutase is the first and the key enzyme that diverges the shikimate pathway to either tryptophan or phenylalanine and tyrosine) [Li 2009]; physiological function (CM0819 significantly stimulates 3-deoxy-D-arabino-heptulosonate 7-phosphate synthase (DS2098) activity, CM0819 interacts with 3-deoxy-D-arabino-heptulosonate 7-phosphate synthase DS2098 from Corynebacterium glutamicum and this interaction results in allosteric regulation of DS2098 synthase activity) [Li 2009]
Localisation in Corynebacterium glutamicum: cytoplasm [Li 2009]
Subunits in Corynebacterium glutamicum: homodimer (2 * 12000, SDS-Page) [Li 2009]
Molecular weight in Corynebacterium glutamicum: 11300 Da (subunit, calculated from amino acid sequence) [Li 2009]; 12000 Da (2 * 12000, SDS-Page) [Li 2009]; 23500 Da (gel filtration) [Li 2009]
Cloning in Corynebacterium glutamicum: expressed in Escherichia coli BL21(DE3) cells [Li 2009]
Purification in Corynebacterium glutamicum: His-Bind protein purification column chromatography [Li 2009]
Names used in Corynebacterium glutamicum: CM0819 [Li 2009]

Protein in Ogataea angusta: ARO7 (Q9P4D8) [Krappmann 2000]
Natural substrates and products in Ogataea angusta: Chorismate -> Prephenate (biosynthesis of aromatic amino acids) [Krappmann 2000]
Substrates and products in Ogataea angusta: Chorismate -> Prephenate [Krappmann 2000]
Activators (+) in Ogataea angusta: tryptophan (heterotrophic positive effector) [Krappmann 2000]
Inhibitors (-) in Ogataea angusta: tyrosine (heterotrophic feedback inhibitor) [Krappmann 2000]
KM in Ogataea angusta: sigmoid substrate saturation curve with S0.5: 16.7 mM for chorismate at 37°C and S0.5: 12 mM for chorismate at 37°C in presence of 0.1 mM tyrosine [Krappmann 2000]; 1.6 mM for chorismate (37°C, in presence of 0.01 mM tryptophan) [Krappmann 2000]
kcat in Ogataea angusta: 23.8 s-1 for chorismate (37°C, in presence of 0.1 mM tyrosine) [Krappmann 2000]; 89.3 s-1 for chorismate (37°C, in presence of 0.1 mM tyrosine) [Krappmann 2000]; 367 s-1 for chorismate (37°C) [Krappmann 2000]
Specific activity in Ogataea angusta: 168 µmol/min/mg (Superdex 200pg pool) [Krappmann 2000]
Subunits in Ogataea angusta: dimer (32000, SDS-PAGE) [Krappmann 2000]
Molecular weight in Ogataea angusta: 32000 Da (32000, SDS-PAGE) [Krappmann 2000]; 70000 Da (PAGE) [Krappmann 2000]
Temperature optimum in Ogataea angusta: 48 °C (maximum enzymatic activity) [Krappmann 2000]
Cloning in Ogataea angusta: expression in a Saccharomyces cerevisiae aro7DELTA strain [Krappmann 2000]; overexpression in Hansenula polymorpha [Krappmann 2000]
Names used in Ogataea angusta: chorismate mutase [Krappmann 2000]

Protein in Archaeoglobus fulgidus: AF_0227 (O30012) [Lim 2009]
Natural substrates and products in Archaeoglobus fulgidus: Chorismate -> Prephenate [Lim 2009]
Substrates and products in Archaeoglobus fulgidus: Chorismate -> Prephenate (the enzyme is involved in aromatic amino acid biosynthesis) [Lim 2009]
Inhibitors (-) in Archaeoglobus fulgidus: activity is not affected by both amino acids Phe and Tyr at concentrations up to 0.5 mM [Lim 2009]
KM in Archaeoglobus fulgidus: due to instability of chorismate at higher temperature, a Km value is not determined [Lim 2009]
Function in Archaeoglobus fulgidus: metabolism (the enzyme is involved in aromatic amino acid biosynthesis) [Lim 2009]
Subunits in Archaeoglobus fulgidus: homohexamer (6 * 66000, SDS-PAGE) [Lim 2009]; homohexamer (6 * 70946, calculated from sequence) [Lim 2009]
Molecular weight in Archaeoglobus fulgidus: 66000 Da (6 * 66000, SDS-PAGE) [Lim 2009]; 70946 Da (6 * 70946, calculated from sequence) [Lim 2009]; 420000 Da (gel filtration) [Lim 2009]
pH optimum in Archaeoglobus fulgidus: 7.5 (assay at) [Lim 2009]
Temperature optimum in Archaeoglobus fulgidus: 60 °C (assay at) [Lim 2009]
Cloning in Archaeoglobus fulgidus: overexpressed in Escherichia coli [Lim 2009]
Names used in Archaeoglobus fulgidus: AroQ (gene name. Trifunctional enzyme EC 5.4.99.5 (chorismate mutase)/EC 4.2.1.51 (prephenate dehydratase)/EC 1.3.1.12 (prephenate dehydrogenase)) [Lim 2009]; CM/PDT/PDHG (trifunctional enzyme EC 5.4.99.5 (chorismate mutase)/EC 4.2.1.51 (prephenate dehydratase)/EC 1.3.1.12 (prephenate dehydrogenase)) [Lim 2009]

Protein in Medicago sativa: enzyme forms: CM1, CM2, and CM3 [Woodin 1973a, Woodin 1978]
Substrates and products in Medicago sativa: Chorismate -> Prephenate [Woodin 1973a, Woodin 1978]
Activators (+) in Medicago sativa: 3,4-dimethoxycinnamic acid (activates enzyme form CM3) [Woodin 1973a]; L-Trp (activates enzyme forms CM1 and CM3) [Woodin 1973a]
Inhibitors (-) in Medicago sativa: caffeic acid (enzyme forms CM1 and CM2 are inhibited, enzyme form CM3 is unaffected) [Woodin 1973a]; chlorogenic acid (enzyme forms CM1 and CM2 are inhibited, enzyme form CM3 is unaffected) [Woodin 1973a]; ferulic acid (inhibits enzyme form CM3) [Woodin 1973a]; L-Phe (enzyme form CM1 and CM3 are inhibited) [Woodin 1973a]; L-Tyr (enzyme forms CM1 and CM3 are inhibited) [Woodin 1973a]; p-coumaric acid (inhibits enzyme form CM1, CM2 and CM3) [Woodin 1973a]
Source tissue in Medicago sativa: flower (all three enzyme forms are present: CM1, CM2, and CM3) [Woodin 1973a]; leaf (enzyme forms: CM1, CM2, and CM3) [Woodin 1973a]; seedling (green or etiolated) [Woodin 1973a]; seedling (all three enzyme forms are present: CM1, CM2, and CM3) [Woodin 1973a]; stem (enzyme forms are present: CM1, CM2, and CM3) [Woodin 1973a]

Protein in Klebsiella aerogenes: 2 enzyme forms: chorismate mutase P and chorismate mutase T. Chorismate mutase P is associated with prephenate dehydratase, chorismate mutase T is associated with prephenate dehydrogenase [Cotton 1965]; chorismate mutase/prephenate dehydratase [Chao 1982]; studied in [Davidson 1987b]
Natural substrates and products in Klebsiella aerogenes: Chorismate -> ? (in the biosynthesis of Phe and Tyr, there are two enzymes or enzyme complexes metabolizing chorismate, one leading through prephenate to phenylpyruvate and the other leading through prephenate to 4-hydroxyphenylpyruvate) [Cotton 1965]
Substrates and products in Klebsiella aerogenes: Chorismate -> Prephenate [Cotton 1965, Chao 1982]
Inhibitors (-) in Klebsiella aerogenes: L-Phe (chorismate mutase P is strongly inhibited, chorismate mutase T is not inhibited) [Cotton 1965]; L-Tyr (slight inhibition of chorismate mutase P and no inhibition of chorismate mutase T) [Cotton 1965]; 1-Substituted adamantane derivatives (order of decreasing inhibitory activity with the various substituents: -PO32-, -P(OCH3)O2, CO2-, -CH2CO2-, -SO2-,Y -SO3-) [Chao 1982]; 2-(1-Carboxy-1,4-dihydrobenzyl)acrylic acid [Chao 1982]; 3-Chloroadamantane-1-acetic acid [Chao 1982]; Adamantane-1-acetic acid [Chao 1982]; L-Phe [Davidson 1987b]
Thermal stability in Klebsiella aerogenes: 42 °C (4 min, 59% loss of chorismate mutase P activity, no effect on chorismate mutase T activity) [Cotton 1965]

Protein in Streptomyces venezuelae: studied in [Görisch 1972, Görisch 1987]
Natural substrates and products in Streptomyces venezuelae: Chorismate -> ? (the first enzyme of the terminal biosynthetic pathway of Phe and Tyr) [Görisch 1972]
Substrates and products in Streptomyces venezuelae: Chorismate -> Prephenate [Görisch 1972, Görisch 1987]
Inhibitors (-) in Streptomyces venezuelae: L-Phe (no inhibition) [Görisch 1972]; L-Tyr (no inhibition) [Görisch 1972, Görisch 1987]
KM in Streptomyces venezuelae: 0.38 mM for chorismate [Görisch 1972]
Molecular weight in Streptomyces venezuelae: 55000 Da (gel filtration) [Görisch 1972]
pH optimum in Streptomyces venezuelae: 6.6-7 [Görisch 1972]
Temperature optimum in Streptomyces venezuelae: 37 °C [Görisch 1972]
Thermal stability in Streptomyces venezuelae: 30 °C (20 min, stable) [Görisch 1972]; 37 °C (heat inactivation above) [Görisch 1972]
Storage in Streptomyces venezuelae: -20°C, partially purified enzyme, stable for 7 days [Görisch 1972]

Protein in Penicillium duponti: 3 enzyme forms: CM1, CM2, CM3 [Woodin 1973b]
Substrates and products in Penicillium duponti: Chorismate -> Prephenate [Woodin 1973b]
Activators (+) in Penicillium duponti: 3,4-dimethoxycinnamic acid (enzyme form CM2 is unaffected) [Woodin 1973b]; 3,4-dimethoxycinnamic acid (activates enzyme form CM3) [Woodin 1973b]; 3,4-dimethoxycinnamic acid (enzyme form CM1 is unaffected) [Woodin 1973b]; caffeic acid (enzyme form CM3 is activated) [Woodin 1973b]; L-Trp (enzyme form CM1 is activated) [Woodin 1973b]; L-Trp (enzyme form CM3 is activated) [Woodin 1973b]; L-Trp (enzyme form CM2 is unaffected) [Woodin 1973b]
Inhibitors (-) in Penicillium duponti: caffeic acid (enzyme form CM1 is inhibited; enzyme form CM2 is inhibited) [Woodin 1973b]; L-Phe (enzyme form CM1 is inhibited; enzyme form CM2 is not inhibited; enzyme form CM3 is inhibited) [Woodin 1973b]; L-Tyr (enzyme form CM1 is inhibited; enzyme form CM2 is not inhibited; enzyme form CM3 is inhibited) [Woodin 1973b]

Protein in Cupriavidus necator: basonym Alcaligenes eutrophus [Friedrich 1976, Davidson 1987b]
Substrates and products in Cupriavidus necator: Chorismate -> Prephenate [Friedrich 1976]
Inhibitors (-) in Cupriavidus necator: Cu2+ [Friedrich 1976]; Fe2+ [Friedrich 1976]; Hg2+ [Friedrich 1976]; Ni2+ [Friedrich 1976]
Specific activity in Cupriavidus necator: 36.63 µmol/min/mg [Friedrich 1976]
Subunits in Cupriavidus necator: tetramer (4 * 47000, chorismate mutase/prephenate dehydratase, SDS-PAGE) [Friedrich 1976]
Molecular weight in Cupriavidus necator: 47000 Da (4 * 47000, chorismate mutase/prephenate dehydratase, SDS-PAGE) [Friedrich 1976]; 160000-180000 Da (disc gel electrophoresis) [Friedrich 1976]; 187000 Da (chorismate mutase/prephenate dehydratase, gel filtration) [Friedrich 1976]
Purification in Cupriavidus necator: in association with prephenate dehydratase [Friedrich 1976]

Protein in Solanum tuberosum: studied in [Kuroki 1988]
Substrates and products in Solanum tuberosum: Chorismate -> Prephenate [Kuroki 1988]
Activators (+) in Solanum tuberosum: L-Trp [Kuroki 1988]
Inhibitors (-) in Solanum tuberosum: L-Phe [Kuroki 1988]; L-Tyr [Kuroki 1988]
KM in Solanum tuberosum: 0.045 mM for chorismate (in presence of Trp) [Kuroki 1988]; 0.185 mM for chorismate (in absence of Trp) [Kuroki 1988]
Specific activity in Solanum tuberosum: 21.7 µmol/min/mg [Kuroki 1988]
Source tissue in Solanum tuberosum: tuber [Kuroki 1988]
pH optimum in Solanum tuberosum: 7.5 (in presence of Trp) [Kuroki 1988]; 8 (in absence of Trp) [Kuroki 1988]
Storage in Solanum tuberosum: 4°C, 0.1 mM Trp, stable for 5 days with a rapid loss in activity after this time [Kuroki 1988]

Protein in Petunia x hybrida: CM1 (D2CSU4), CM2 (D2CSU5) (CM1 (D2CSU4): cultivar Mitchell Diploid; CM2 (D2CSU5): cultivar Mitchell Diploid) [Colquhoun 2010]
Substrates and products in Petunia x hybrida: Chorismate -> Prephenate [Colquhoun 2010]
Activators (+) in Petunia x hybrida: CM1 is allosterically regulated by L-tryptophan but not L-phenylalanine or L-tyrosine [Colquhoun 2010]; CM2 is not allosterically regulated by L-tryptophan, L-phenylalanine, or L-tyrosine [Colquhoun 2010]
Function in Petunia x hybrida: physiological function (isoform CM1 is the principal chorismate mutase responsible for the coupling of metabolites from the shikimate pathway to the synthesis of floral volatile benzenoid/phenylpropanoids in the corolla) [Colquhoun 2010]
Localisation in Petunia x hybrida: chloroplast (isoform CM1 is localized to the chloroplast stroma) [Colquhoun 2010]; isoform CM2 does not enter the plastid and is most likely not located in the chloroplast [Colquhoun 2010]; plastid (isoform CM1 is imported into the plastid and processed to a mature size) [Colquhoun 2010]
Cloning in Petunia x hybrida: expressed in Escherichia coli BL21(DE3) cells [Colquhoun 2010]
Purification in Petunia x hybrida: Ni2+-affinity column chromatography [Colquhoun 2010]
Names used in Petunia x hybrida: CM1 (isozyme) [Colquhoun 2010]; CM2 (isozyme) [Colquhoun 2010]

Protein in Claviceps paspali: Pb 156, 2 enzyme forms: MW 55000 and MW 59000 [Sproessler 1970]
Natural substrates and products in Claviceps paspali: Chorismate -> ? [Sproessler 1970]
Substrates and products in Claviceps paspali: Chorismate -> Prephenate [Sproessler 1970]
Activators (+) in Claviceps paspali: L-Trp (activates) [Sproessler 1970]
Inhibitors (-) in Claviceps paspali: L-Phe (55000 MW enzyme form. The 59000 MW enzyme form is not inhibited) [Sproessler 1970]; L-Tyr (55000 MW enzyme form. The 59000 MW enzyme form is not inhibited) [Sproessler 1970]
Molecular weight in Claviceps paspali: 55000 Da (gel filtration, another enzyme form with MW 59000 exists) [Sproessler 1970]; 59000 Da (gel filtration, another enzyme form with MW 55000 exists) [Sproessler 1970]
pH optimum in Claviceps paspali: 6.2 (55000 MW enzyme form) [Sproessler 1970]; 6.4 (low-activity strain 168) [Sproessler 1970]; 6.6-7 (59000 MW enzyme form) [Sproessler 1970]

Protein in Mycolicibacterium smegmatis: MSMEG_2111 (A0QU81) (nonpathogenic species, Analysis of promoter activity described) [Schneider 2008]
Reaction and mechanism in Mycolicibacterium smegmatis: Chorismate = prephenate (CMs are extremly versatile enzymes and can be structurally divided into two major groups: the type I or AroH class, which comprises CMs characterized by a trimericpseudo alpha/beta-barrel structure, and the type II or AroQ class, which comprises CMs can also be monofunctional, bifunctional (generally fused to another shikimate pathway member), exported, and/or allosterically regulated) [Schneider 2008]
Natural substrates and products in Mycolicibacterium smegmatis: Chorismate -> Prephenate [Schneider 2008]
Substrates and products in Mycolicibacterium smegmatis: It is possible that an extracellular biosynthetic pathway from chorismate to phenylalanine exists in Mycobacterium smegmatis, even if the function of such putative route is presently obscure [Schneider 2008]
Molecular weight in Mycolicibacterium smegmatis: 11700 Da (the recombinant protein AroQMs in Escherichia coli) [Schneider 2008]; 17800 Da (in Escherichia coli for the mature *AroQMs protein) [Schneider 2008]
pH optimum in Mycolicibacterium smegmatis: 7.5 (assay at) [Schneider 2008]
Temperature optimum in Mycolicibacterium smegmatis: 37 °C (assay at) [Schneider 2008]
Cloning in Mycolicibacterium smegmatis: Construction of mycobacterial reporter plasmids is described. In contrast to the studies in Mycobacterium tuberculosis, very little is known of CMs in Mycobacterium smegmatis. Homolouges of Rv1885c and Rv0948c are present in the MSMEG5513 have been recently annotated as potential CMs. Rv1885c protein used as a control for the experiments describing Rv0948c and the two Mycobacterium smegmatis homologues [Schneider 2008]; in Mycobacterium smegmatis: homologues of each CM from Mycobacterium tuberculosis are found in Mycobacterium smegmatis, a nonpathogenic species. These homologues (which correspond to ORFs MSMEG5513 and MSMEG2114 respectively) cloned, expressed in Escherichia coli (strains DH5alpha, DH10B and BL21(DE3)), and demonstrate to possess CM activity as their Mycobacterium tuberculosis counterparts [Schneider 2008]
Names used in Mycolicibacterium smegmatis: chorismate mutase [Schneider 2008]

Protein in Xanthomonas oryzae: Xanthomonas oryzae pv. oryzae XKK.12 [Degrassi 2010]
Substrates and products in Xanthomonas oryzae: Chorismate -> Prephenate [Degrassi 2010]
Specific activity in Xanthomonas oryzae: 0.44 µmol/min/mg (cell-free supernatant) [Degrassi 2010]; 48.6 µmol/min/mg (after 110.4fold purification) [Degrassi 2010]
Function in Xanthomonas oryzae: malfunction (Xanthomonas oryzae pv. oryzae chorismate mutase knock-out mutants are hypervirulent to rice) [Degrassi 2010]
Source tissue in Xanthomonas oryzae: culture condition:peptone-yeast extract-grown cell [Degrassi 2010]
Subunits in Xanthomonas oryzae: homodimer (2 * 19000, SDS-PAGE) [Degrassi 2010]
Molecular weight in Xanthomonas oryzae: 18540 Da (subunit, calculated from amino acid sequence) [Degrassi 2010]; 19000 Da (2 * 19000, SDS-PAGE) [Degrassi 2010]; 40000 Da (gel filtration) [Degrassi 2010]
Purification in Xanthomonas oryzae: Q Sepharose column chromatography and Sephacryl HR 200 gel filtration [Degrassi 2010]

Protein in Trichoderma parareesei: ARO7 (A0A0S0FTT9) (formerly Trichoderma reesei) [Perez 2015]
Function in Trichoderma parareesei: malfunction (compared to wild-type enzyme, decreased levels of Tparo7 expression in the silenced transformants are accompanied by reduced chorismate mutase activity, lower growth rates on different culture media, and reduced mycoparasitic behavior against the phytopathogenic fungi Rhizoctonia solani strain 19, Fusarium oxysporum strain CECT 2866, and Botrytis cinerea strain B05.10 in dual cultures. By contrast, higher amounts of the aromatic metabolites tyrosol, 2-phenylethanol and salicylic acid are detected in supernatants from the silenced transformants, which are able to inhibit the growth of Fusarium oxysporum and Botrytis cinerea. In in vitro plant assays, Tparo7-silenced transformants also show a reduced capacity to colonize tomato roots. The growth of tomato plants colonized by the silenced transformants is reduced and the plants exhibit an increased susceptibility to Bortrytis cinerea in comparison with the responses observed for control plants. In addition, the plants turn yellowish and are defective in jasmonic acid- and ethylene-regulated signaling pathways which is seen by expression analysis of lipoxygenase 1 (LOX1), ethylene-insensitive protein 2 (EIN2) and pathogenesis-related protein 1 (PR-1) genes) [Perez 2015]; metabolism (the enzyme plays a central branch point role in the shikimate pathway, pathway and regulation, overview) [Perez 2015]; physiological function (enzyme chorismate mutase is a shikimate pathway branch point leading to the production of aromatic amino acids, which are not only essential components of protein synthesis but also the precursors of a wide range of secondary metabolites) [Perez 2015]
Source tissue in Trichoderma parareesei: mycelium [Perez 2015]
Variants in Trichoderma parareesei: silencing of gene Tparo7, mutant phenotype, plant rhizosphere colonization tests on tomato plants, detailed overview [Perez 2015]
pH optimum in Trichoderma parareesei: 7.5 (assay at) [Perez 2015]
Temperature optimum in Trichoderma parareesei: 37 °C (assay at) [Perez 2015]
Cloning in Trichoderma parareesei: gene Tparo7, DNA and amino acid sequence determination and analysis, quantitative real-time PCR enzyme expression analysis [Perez 2015]
Names used in Trichoderma parareesei: aro7 [Perez 2015]; Tparo7 [Perez 2015]

Protein in Vigna radiata: 2 isoenzymes [Woodin 1978]; 2 enzyme forms: CM1 and CM2 [Gilchrist 1987]
Substrates and products in Vigna radiata: Chorismate -> Prephenate [Woodin 1978, Gilchrist 1987]
Inhibitors (-) in Vigna radiata: L-Tyr [Gilchrist 1987]
Source tissue in Vigna radiata: seedling [Gilchrist 1987]
Molecular weight in Vigna radiata: 36000 Da (enzyme form CM2, gel filtration) [Gilchrist 1987]; 50000 Da (enzyme form CM1, gel filtration) [Gilchrist 1987]
pH optimum in Vigna radiata: 6.9 [Gilchrist 1987]
Storage in Vigna radiata: -20°C, enzyme form CM2, less than 10% loss of activity after 6 months [Gilchrist 1987]
Purification in Vigna radiata: enzyme form CM1 and CM2 [Gilchrist 1987]

Protein in Yersinia pestis: pheA2 (Q7CHH5) [Kim 2008]
Substrates and products in Yersinia pestis: Chorismate -> Prephenate [Kim 2008]
KM in Yersinia pestis: 0.5 mM for chorismate (at 37°C and pH 7.5) [Kim 2008]
kcat in Yersinia pestis: 70 s-1 for chorismate (at 37°C and pH 7.5) [Kim 2008]
Localisation in Yersinia pestis: periplasm [Kim 2008]
Subunits in Yersinia pestis: homodimer (x-ray crystallography) [Kim 2008]
Crystal structure in Yersinia pestis: hanging drop vapour diffusion method, in 2 M ammonium sulfate, 0.1 M citrate/phosphate buffer, pH 4.2 [Kim 2008]
Cloning in Yersinia pestis: expressed in Escherichia coli BL21(DE3) cells [Kim 2008]
Purification in Yersinia pestis: gel filtration [Kim 2008]
Names used in Yersinia pestis: y2828 [Kim 2008]

References:
[Sproessler 1970] Sproessler, B.; Lingens, F. Eigenschaften der Chorismat-Mutase aus verschiedenen Claviceps-Staemmen (1970), Hoppe-Seyler's Z. Physiol. Chem., 351, 448-459.
[Cotton 1965] Cotton, R.G.H.; Gibson, F. The biosynthesis of phenylalanine and tyrosine enzymes converting chorismic acid into prephenic acid and their relationships to prephenate dehydratase and prephenate dehydrogenase (1965), Biochim. Biophys. Acta, 100, 76-88.
[Görisch 1972] Görisch, H.; Lingens, F. Properties of chorismate mutase of Streptomyces venezuelae (1972), Arch. Microbiol., 82, 147-154.
[Woodin 1973a] Woodin, T.S.; Nishioka, L. Evidence for three isoenzymes of chorismate mutase in alfalfa (1973), Biochim. Biophys. Acta, 309, 211-223.
[Woodin 1973b] Woodin, T.S.; Nishioka, L. Chorismate mutase isozyme patterns in three fungi (1973), Biochim. Biophys. Acta, 309, 224-231.
[Friedrich 1976] Friedrich, B.; Friedrich, C.G.; Schlegel, H.G. Purification and properties of chorismate mutase-prephenate dehydratase and prephenate dehydrogenase from Alcaligenes eutrophus (1976), J. Bacteriol., 126, 712-722.
[Woodin 1978] Woodin, T.S.; Nishioka, L.; Hsu, A. Comparison of chorismate mutase isozyme patterns in selected plants (1978), Plant Physiol., 61, 949-952.
[Chao 1982] Chao, H.S.I.; Berchtold, G.A. Inhibition of chorismate mutase activity of chorismate mutase-prephenate dehydrogenase from Aerobacter aerogenes (1982), Biochemistry, 21, 2778-2781.
[d'Amato 1984] d'Amato, T.A.; Ganson, R.J.; Gaines, C.G.; Jensen, R.A. Subcellular localization of chorismate-mutase isoenzymes in protoplasts from mesophyll and suspension-cultured cells of Nicotiana silvestris (1984), Planta, 162, 104-108.
[Goers 1984] Goers, S.K.; Jensen, R.A. Separation and characterization of two chorismate-mutase isoenzymes from Nicotiana silvestris (1984), Planta, 162, 109-116.
[Singh 1985] Singh, B.K.; Connelly, J.A.; Conn, E.E. Chorismate mutase isoenzymes from Sorghum bicolor: purification and properties (1985), Arch. Biochem. Biophys., 243, 374-384.
[Singh 1986] Singh, B.K.; Conn, E.E. Chorismate mutase isoenzymes from Sorghum bicolor: immunologicical characterization (1986), Arch. Biochem. Biophys., 246, 617-621.
[Kuroki 1988] Kuroki, G.W.; Conn, E.E. Purification and characterization of an inducible aromatic amino acid-sensitive form of chorismate mutase from Solanum tuberosum L. tubers (1988), Arch. Biochem. Biophys., 260, 616-621.
[Görisch 1987] Görisch, H. Chorismate mutase from Streptomyces aureofaciens (1987), Methods Enzymol., 142, 463-472.
[Gilchrist 1987] Gilchrist, D.G.; Connelly, J.A. Chorismate mutase from mung bean and Sorghum (1987), Methods Enzymol., 142, 450-463.
[Davidson 1987b] Davidson, B.E. Chorismate mutase-prephenate dehydratase from Escherichia coli (1987), Methods Enzymol., 142, 432-439.
[Bertaux 1991] Bertaux, S.; Harrison, R.G. Purification of prephenate dehydratase from Corynebacterium glutamicum by affinity chromatography (1991), Prep. Biochem., 21, 269-275.
[Krappmann 2000] Krappmann, S.; Pries, R.; Gellissen, G.; Hiller, M.; Braus, G.H. HARO7 encodes chorismate mutase of the methylotrophic yeast Hansenula polymorpha and is derepressed upon methanol utilization (2000), J. Bacteriol., 182, 4188-4197.
[Schneider 2008] Schneider, C.Z.; Parish, T.; Basso, L.A.; Santos, D.S. The two chorismate mutases from both Mycobacterium tuberculosis and Mycobacterium smegmatis: biochemical analysis and limited regulation of promoter activity by aromatic amino acids (2008), J. Bacteriol., 190, 122-134.
[Lim 2009] Lim, S.; Springstead, J.R.; Yu, M.; Bartkowski, W.; Schroeder, I.; Monbouquette, H.G. Characterization of a key trifunctional enzyme for aromatic amino acid biosynthesis in Archaeoglobus fulgidus (2009), Extremophiles, 13, 191-198.
[Kim 2008] Kim, S.K.; Reddy, S.K.; Nelson, B.C.; Robinson, H.; Reddy, P.T.; Ladner, J.E. A comparative biochemical and structural analysis of the intracellular chorismate mutase (Rv0948c) from Mycobacterium tuberculosis H(37)R(v) and the secreted chorismate mutase (y2828) from Yersinia pestis (2008), FEBS J., 275, 4824-4835.
[Li 2009] Li, P.P.; Liu, Y.J.; Liu, S.J. Genetic and biochemical identification of the chorismate mutase from Corynebacterium glutamicum (2009), Microbiology, 155, 3382-3391.
[Degrassi 2010] Degrassi, G.; Devescovi, G.; Bigirimana, J.; Venturi, V. Xanthomonas oryzae pv. oryzae XKK.12 contains an AroQgamma chorismate mutase that is involved in rice virulence (2010), Phytopathology, 100, 262-270.
[Colquhoun 2010] Colquhoun, T.A.; Schimmel, B.C.; Kim, J.Y.; Reinhardt, D.; Cline, K.; Clark, D.G. A petunia chorismate mutase specialized for the production of floral volatiles (2010), Plant J., 61, 145-155.
[Kroll 2017] Kroll, K.; Holland, C.K.; Starks, C.M.; Jez, J.M. Evolution of allosteric regulation in chorismate mutases from early plants (2017), Biochem. J., 474, 3705-3717 .
[Perez 2015] Perez, E.; Rubio, M.B.; Cardoza, R.E.; Gutierrez, S.; Bettiol, W.; Monte, E.; Hermosa, R. The importance of chorismate mutase in the biocontrol potential of Trichoderma parareesei (2015), Front. Microbiol., 6, 1181 .